MAP3K1 (Homo sapiens): relations recorded in INOH
These relations were computed from reaction records, so a cited paper may support only one of the underlying steps. Where INOH names a whole class, such as kinases, every member is listed, tested or not.

MAP3K1 changes the state of AKT1 [PMID 13678960, 15996891, 16303314]; AKT2 [PMID 13678960, 15996891, 16303314]; AKT3 [PMID 13678960, 15996891, 16303314]; MAP2K4 [PMID 7600582, 7855889, 7992057, 7997270, 8631303, 8910292 and 21 more]; MAP2K7 [PMID 8974401, 9215629, 9312068, 9362518, 9384583, 9564042 and 10 more].
MAP3K1 controls phosphorylation of AKT1 [PMID 15996891, 16303314]; AKT2 [PMID 15996891, 16303314]; AKT3 [PMID 15996891, 16303314]; MAP2K1 [PMID 7935374, 8394352, 8631303, 9560161, 9765155, 10330161 and 3 more]; MAP2K2 [PMID 14665666]; MAP2K3 [PMID 8663074, 8974401, 9639556, 9712898, 9786855, 11704645 and 4 more]; MAP2K4 [PMID 7600582, 7855889, 7992057, 7997270, 8631303, 8910292 and 21 more]; MAP2K5 [PMID 14665666]; MAP2K6 [PMID 8663074, 8974401, 9362518, 9564042, 9639556, 9774977 and 14 more]; MAP2K7 [PMID 9312068, 9639556, 11306453, 14665666, 23312004, 24719451 and 2 more].